Adenosine Monophosphate
Danio rerio, Comparative Toxicogenomics Database, MeSH D000249

Effects on cell and tissue processes:
- [[Cadmium co-treated with [Polyvinyl Chloride results in increased abundance of Microplastics]] affects metabolic process] which results in decreased abundance of Adenosine Monophosphate, in Intestines (PMID 39288879)
- [[Polypropylenes results in increased abundance of Microplastics] which affects metabolic process] which results in decreased abundance of Adenosine Monophosphate, in Intestines (PMID 39288879)
- [4-bromo-2-(4-chlorophenyl)-5-(trifluoromethyl)-1H-pyrrole-3-carbonitrile affects purine-containing compound metabolic process] which affects the abundance of Adenosine Monophosphate, in Embryo, Nonmammalian (PMID 33027873)
- [[chromic chloride results in increased abundance of Chromium] which affects purine nucleotide metabolic process] which results in increased abundance of Adenosine Monophosphate, in Embryo, Nonmammalian (PMID 36727205)
- [[Potassium Dichromate results in increased abundance of Chromium] which affects purine nucleotide metabolic process] which results in increased abundance of Adenosine Monophosphate, in Embryo, Nonmammalian (PMID 36727205)
